Text mining of the figure suggests these Homo sapiens genes: IL1B, MMP9, JUN

Caption: There were two processes. The first one could resist tumor metastasis. CCL3 encoded the macrophage inflammatory proteins-1α (MIP-1α), which was produced by macrophages and had the ability to induce the migration of monocytes. Then the monocytes differentiated into dendritic cells (DCs) to recognize an antigen and activate tumor-specific T-cell responses via their potent antigen-presenting capacity to efficiently recognize and kill stem-like cancer cells [–]. The second one could promote tumor metastasis. Mature IL-1β could active macrophages, endothelial cells, monocytes, neutrophils or fibroblasts to secrete IL-8, which had the ability to promote angiogenesis of metastatic tumor tissues. This process might be dependent on the JNK pathway. Besides, the activated fibroblasts by mature IL-1β could secrete gelatinase B (MMP-9), which could promote the conversion of inactive pro IL-1β into mature IL-1β [].
Paper: Screening effective differential expression genes for hepatic carcinoma with metastasis in the peripheral blood mononuclear cells by RNA-seq. Yanting Shen, et al. Oncotarget. 2017 Apr 25;8(17):27976-27989. PMC5438623, F7
Pathway figure: Screening effective differential expression genes for hepatic carcinoma with metastasis in the peripheral blood mononuclear cells by RNA-seq
